Organism: Homo sapiens

Receptors in cell-cell communication lists:
???: listed by Kirouac 2010

Ligand: neuregulin 2 (NRG2)